Fntb, farnesyltransferase, CAAX box, beta (Mus musculus)

Lipid-related gene in the LIPID MAPS Proteome Database (LMP004358). Gene ID 110606. UniProt Q8K2I1.

Synonyms: 2010013E13Rik; AA409500
Alternate names: protein farnesyltransferase subunit beta; FTase-beta; CAAX farnesyltransferase subunit beta; ras proteins prenyltransferase subunit beta
Map Location: 12 C3 12 33.73 cM
EC Number: 2.5.1.58
Catalytic Activity: Farnesyl diphosphate + protein-cysteine = S- farnesyl protein + diphosphate. {ECO:0000269 PubMed:21520375}.
Cofactor: Name=Zn(2+); Xref=ChEBI:CHEBI:29105; Evidence={ECO:0000269 PubMed:21520375}; Note=Binds 1 zinc ion per subunit. {ECO:0000269 PubMed:21520375};
Function: Essential subunit of the farnesyltransferase complex. Catalyzes the transfer of a farnesyl moiety from farnesyl diphosphate to a cysteine at the fourth position from the C- terminus of several proteins having the C-terminal sequence Cys- aliphatic-aliphatic-X. {ECO:0000269 PubMed:21520375}.
Similarity: Belongs to the protein prenyltransferase subunit beta family. {ECO:0000305}.
Similarity: Contains 5 PFTB repeats. {ECO:0000305}.
Subunit: Heterodimer of FNTA and FNTB. {ECO:0000269 PubMed:21520375}.
KEGG pathways: Terpenoid backbone biosynthesis
Reactome pathways: Inactivation, recovery and regulation of the phototransduction cascade; Visual phototransduction
GO function: farnesyltranstransferase activity (IMP); protein farnesyltransferase activity (ISS); zinc ion binding (ISS)
GO process: negative regulation of cell proliferation (IMP); positive regulation of cell cycle (IEA); positive regulation of cell proliferation (IMP); positive regulation of fibroblast proliferation (IMP); positive regulation of nitric-oxide synthase biosynthetic process (IEA); protein farnesylation (ISS); response to cytokine (IEA); response to inorganic substance (IEA); response to organic cyclic compound (IEA); wound healing (IMP)
GO component: microtubule associated complex (IEA); protein farnesyltransferase complex (ISS)
Domains: Prenyltransferase/squalene oxidase; Protein farnesyltransferase subunit beta; Terpenoid cyclases/protein prenyltransferase alpha-alpha toroid